holo-[acyl-carrier protein] (Homo sapiens): relations recorded in Recon X
These relations were computed from reaction records, so a cited paper may support only one of the underlying steps.

holo-[acyl-carrier protein] is produced from Butyryl-[acp] [PMID 4452359, 6137188, 7567999, 7834997, 8962082, 11750882]; Dodecanoyl-ACP (n-C12:0ACP) [PMID 4452359, 6137188, 7567999, 7834997, 8962082, 9159116 and 1 more]; Hexanoyl-[acp] [PMID 4452359, 6137188, 7567999, 7834997, 8962082, 11750882]; Linoleoyl-[acyl-carrier protein] [PMID 9159116]; apo-[acyl-carrier protein] [PMID 4561013, 12815048]; carboxyacetyl-[acyl-carrier protein] [PMID 4452359, 6137188, 7567999, 7834997, 8962082, 11750882 and 3 more]; coenzyme A(4-) [PMID 4561013, 11756679, 12815048, 12882974, 15507492]; decanoyl-[acyl-carrier protein] [PMID 4452359, 6137188, 7567999, 7834997, 8962082, 11750882]; myristoyl-[acyl-carrier protein] [PMID 4452359, 6137188, 7567999, 7834997, 8962082, 9159116 and 1 more]; octanoyl-[acyl-carrier protein] [PMID 4452359, 6137188, 7567999, 7834997, 8962082, 11750882]; palmitoyl-[acyl-carrier protein] [PMID 4452359, 6137188, 7567999, 7834997, 8962082, 9159116 and 1 more].
holo-[acyl-carrier protein] is used to produce Butyryl-[acp] [PMID 4452359, 6137188, 7567999, 7834997, 8962082, 11750882]; Dodecanoyl-ACP (n-C12:0ACP) [PMID 4452359, 6137188, 7567999, 7834997, 8962082, 9159116 and 1 more]; Hexanoyl-[acp] [PMID 4452359, 6137188, 7567999, 7834997, 8962082, 11750882]; Linoleoyl-[acyl-carrier protein] [PMID 9159116]; apo-[acyl-carrier protein] [PMID 220505, 5671058]; carboxyacetyl-[acyl-carrier protein] [PMID 4452359, 6137188, 7567999, 7834997, 8962082, 11750882 and 3 more]; coenzyme A(4-) [PMID 11756679, 12882974, 15507492]; decanoyl-[acyl-carrier protein] [PMID 4452359, 6137188, 7567999, 7834997, 8962082, 11750882]; myristoyl-[acyl-carrier protein] [PMID 4452359, 6137188, 7567999, 7834997, 8962082, 9159116 and 1 more]; octanoyl-[acyl-carrier protein] [PMID 4452359, 6137188, 7567999, 7834997, 8962082, 11750882]; palmitoyl-[acyl-carrier protein] [PMID 4452359, 6137188, 7567999, 7834997, 8962082, 9159116 and 1 more]; pantetheine 4'-phosphate(2-) [PMID 220505, 5671058].
holo-[acyl-carrier protein] reacts with 3-Oxodecanoyl-[acp] [PMID 4452359, 6137188, 7567999, 7834997, 8962082, 11750882]; 3-Oxododecanoyl-[acp] [PMID 4452359, 6137188, 7567999, 7834997, 8962082, 11750882]; 3-Oxohexanoyl-[acp] [PMID 4452359, 6137188, 7567999, 7834997, 8962082, 11750882]; 3-Oxooctanoyl-[acp] [PMID 4452359, 6137188, 7567999, 7834997, 8962082, 11750882]; 3-Oxostearoyl-[acp] [PMID 4452359, 6137188, 7567999, 7834997, 8962082, 11750882]; 3-Oxotetradecanoyl-[acp] [PMID 4452359, 6137188, 7567999, 7834997, 8962082, 11750882]; 3-oxopalmitoyl-[acyl-carrier protein] [PMID 4452359, 6137188, 7567999, 7834997, 8962082, 11750882]; acetoacetyl-[acp] [PMID 4452359, 6137188, 7567999, 7834997, 8962082, 11750882]; acetyl-CoA(4-) [PMID 11756679, 15507492]; all-cis-octadeca-6,9,12,15-tetraenoic acid [PMID 7567999]; carbon dioxide [PMID 4452359, 6137188, 7567999, 7834997, 8962082, 11750882]; dodecanoate [PMID 9159116]; hexadecanoic acid [PMID 9159116]; linoleate [PMID 9159116]; malonyl-CoA(5-) [PMID 11756679, 12882974, 15507492]; octadecadienoate [PMID 9159116]; octadecanoate [PMID 9159116]; oleic acid [PMID 9159116]; palmitoleate [PMID 9159116]; tetradecanoate [PMID 9159116].